MNXR178264: RXN-7699.m

Reaction: TRANS-D2-ENOYL-COA (MNXM683727) + H2O (WATER) = 3-HYDROXYACYL-COA (MNXM727172)
Not balanced or not checked.
Compounds:
- TRANS-D2-ENOYL-COA (MNXM683727; seedM:cpd28232), C25H35N7O17P3S*, charge -4, SMILES [*]C/C=C/C(=O)SCCNC(=O)CCNC(=O)[C@H](O)C(C)(C)COP(=O)([O-])OP(=O)([O-])OC[C@H]1O[C@@H](N2C=NC3=C(N)N=CN=C32)[C@H](O)[C@@H]1OP(=O)([O-])[O-]
- H2O (WATER; mnx:WATER), H2O, charge 0, SMILES [H]O[H]
- 3-HYDROXYACYL-COA (MNXM727172; seedM:cpd28661)
EC numbers: 4.2.1.17 (enoyl-CoA hydratase)

The same reaction in each source database:
- ModelSEED rxn28355 (RXN-7699.m): 3-HYDROXYACYL-COA = H2O + TRANS-D2-ENOYL-COA
